Pathway figure: ZEB1-activated LINC01123 accelerates the malignancy in lung adenocarcinoma through NOTCH signaling pathway
Paper: ZEB1-activated LINC01123 accelerates the malignancy in lung adenocarcinoma through NOTCH signaling pathway. Miao Zhang, et al. Cell Death Dis. 2020 Nov;11(11):981. PMC7667157, F7
Candidate Homo sapiens genes, from OCR of the figure and alias matching: NOTCH1, LINC01123, ZEB1

Caption: Schematic diagram presented that ZEB1-induced LINC01123 mediates LUAD development via miR-449b-5p/NOTCH1 axis-activated NOTCH1 signaling.
